N(6),N(6),N(6)-trimethyl-L-lysyl(20)-[histone H4] (cpd42997) in ModelSEED biochemistry

Formed in:
- S-Adenosyl-L-methionine + N(6),N(6)-dimethyl-L-lysyl(20)-[histone H4] <=> S-Adenosyl-homocysteine + H+ + N(6),N(6),N(6)-trimethyl-L-lysyl(20)-[histone H4] (rxn55169)
- 3 S-Adenosyl-L-methionine + L-lysyl(20)-[histone H4] <=> 3 S-Adenosyl-homocysteine + 3 H+ + N(6),N(6),N(6)-trimethyl-L-lysyl(20)-[histone H4] (rxn55689)